Pathway figure: Simulation of metabolic flux changes in the central metabolism of the redox reaction manipulated strains
Paper: Model-driven intracellular redox status modulation for increasing isobutanol production in Escherichia coli. Jiao Liu, et al. Biotechnol Biofuels. 2015;8:108. PMC4522091, Fig. 1
Candidate Homo sapiens genes, from OCR of the figure and alias matching: CIT, LDHD, GAPDH

Caption: Simulation of metabolic flux changes in the central metabolism of the redox reaction manipulated strains. In each case, all fluxes were expressed in molar percentage of the corresponding glucose uptake rate. The red lines indicated reactions with NADP(H) as cofactor, the thin blue lines indicated reactions with NAD(H) as cofactor, the green lines indicated ATP generating/consuming reactions, the thick blue lines indicated the redox synthesis pathway of succinate, the dot lines indicated the transportation reactions from intracellular to extracellular. 1,3DPG 3-phospho-glyceroyl phosphate, 2PG glycerate 2-phosphate, 3PG 3-phospho-glycerate, 6PGC 6-phospho-gluconate, 6PGL 6-phospho-glucono-1,5-lactone, ACCOA acetyl-CoA, ALAC 2-acetolactate, AKG 2-oxoglutarate, CIT citrate, DHKIV 2,3-dihydroxy-3-methylbutanoate, E4P erythrose 4-phosphate, F6P fructose 6-phosphate, FDP fructose-1,6-diphosphate, FUM fumarate, G3P glyceraldehyde 3-phosphate, G6P glucose 6-phosphate, GLC glucose, IBTA isobutaldehyde, ICIT isocitrate, KIV α-ketoisovaleric acid, l -MAL l-malate, OAA oxaloacetate, PEP phosphoenolpyruvate, PYR pyruvate, R5P ribose 5-phosphate, RL5P ribulose 5-phosphate, S7P sedoheptulose 7-phosphate, SUCCOA succiny-CoA, X5P xylulose 5-phosphate.
